Regulon: BioQ regulon
Species: Corynebacterium kroppenstedtii DSM 44385
Database: RegPrecise 3
Biological process: Biotin biosynthesis
Effector: Biotin
Regulator family: TetR
Regulator locus tag: ckrop_0781
Regulog: BioQ - Actinomycetales
Regulator type: Transcription factor
Regulation mode: repressor
Size: 3 genes in 2 operons
Method: comparative genomics reconstruction; positions are relative to the first gene's start codon

Regulated operons:
- bioA-bioD. Site: ACTGAACACTGTTCAGT at -29 (score 5.8). Genes: bioA (ckrop_0861): adenosylmethionine-8-amino-7-oxononanoate aminotransferase; bioD (ckrop_0862): Dethiobiotin synthetase.
- bioB. Site: ATTGAACAGTGTTCAGG at -87 (score 6). Genes: bioB (ckrop_0784): biotin synthase.
